[11C]GlySar
Type: synthetic organic

Targets:
Peptide transporter 1 [SLC15A1] (non-selective; human; PMID 18344442)
Peptide transporter 2 [SLC15A2] (non-selective; human; PMID 15781409)